Causal activity model. Organism: Danio rerio.

1. activity of dtymk [PMID 34918187]
   is causally upstream of or within central nervous system neuron development [PMID 34918187]

2. activity of dtymk [PMID 34918187]
   is causally upstream of or within DNA repair [PMID 34918187]

Gene products: dtymk

Model: Central nervous system neuron development enabled by dtymk Drer